(R)-pantothenate biosynthesis in Shewanella denitrificans (strain OS217 / ATCC BAA-1090 / DSM 15013)

Class: Cofactor biosynthesis

Sub-pathway: (R)-pantoate from 3-methyl-2-oxobutanoate
Step 1 of 2: 3-methyl-2-oxobutanoate hydroxymethyltransferase, gene panB (Sden_3174), UniProt Q12JC6, EC 2.1.2.11
  (6R)-5,10-methylene-5,6,7,8-tetrahydrofolate + 3-methyl-2-oxobutanoate + H2O = 2-dehydropantoate + (6S)-5,6,7,8-tetrahydrofolate [RHEA:11824]
  Cofactors: Mg(2+)
  Location: Cytoplasm
  Evidence for the pathway: by sequence model

Sub-pathway: (R)-pantothenate from (R)-pantoate and beta-alanine
Step 1 of 1: Pantothenate synthetase, gene panC (Sden_3175), UniProt Q12JC5, EC 6.3.2.1
  (R)-pantoate + beta-alanine + ATP = (R)-pantothenate + AMP + diphosphate + H(+) [RHEA:10912]
  Location: Cytoplasm
  Evidence for the pathway: by sequence model
